FGFR1 (fibroblast growth factor receptor 1)
Homo sapiens, PhosphoSitePlus kinase-substrate dataset

Notation: residue and position, then seven residues on each side, with modifiable residues in lower case

Substrates (13):
- ACAT1 (acetyl-CoA acetyltransferase 1): Y407 HALKQGEyGLASICN in Thiolase_C (in vitro)
- PDP1 (pyruvate dehydrogenase phosphatase catalytic subunit 1): Y94 SILkANEySFkVPEF (in vivo and in vitro); Y381 DQLNDNEyTkFIPPN in PP2C (in vitro)
- STAT3 (signal transducer and activator of transcription 3): Y705 DPGsAAPyLktKFIC (in vitro)
- PLCG1 (phospholipase C gamma 1): Y783 EGRNPGFyVEANPMP (in vitro)
- LDHA (lactate dehydrogenase A): Y83 kIVSGkDyNVTANsk in Ldh_1_N (in vitro); Y10 tLkDQLIyNLLkEEQ (in vivo and in vitro)
- AMOTL2 (angiomotin like 2): Y107 kGEELPTyEEAKAHS (in vivo)
- PDK1 (pyruvate dehydrogenase kinase 1): Y136 AEDAkAIyDFTDTVI in BCDHK_Adom3 (in vivo and in vitro); Y244 RRLCDLyyINSPELE (in vivo and in vitro); Y243 ARRLCDLyyINSPEL (in vivo and in vitro)
- IDH1 (isocitrate dehydrogenase (NADP(+)) 1): Y42 VELDLHsyDLGIENR in Iso_dh (in vitro)
- FGFR3 (fibroblast growth factor receptor 3): Y599 KDLVsCAyQVARGME in PK_Tyr_Ser-Thr (in vivo, mouse kinase)
- PDHA1 (pyruvate dehydrogenase E1 subunit alpha 1): Y301 MsDPGVsyRtREEIQ in E1_dh (in vitro)
- FGFR1 (fibroblast growth factor receptor 1): Y653 RDIHHIDyykKTTNG in PK_Tyr_Ser-Thr (in vivo, mouse kinase); Y583 RRPPGLEyCyNPsHN in PK_Tyr_Ser-Thr (in vivo, mouse kinase); Y585 PPGLEyCyNPsHNPE in PK_Tyr_Ser-Thr (in vivo, mouse kinase); Y654 DIHHIDyykKTTNGR in PK_Tyr_Ser-Thr (in vivo, mouse kinase); Y605 KDLVsCAyQVARGME in PK_Tyr_Ser-Thr (in vivo, mouse kinase); Y463 MLAGVSEyELPEDPR (in vivo, mouse kinase); Y653 RDIHHIDyykKTTNG in PK_Tyr_Ser-Thr (in vitro); Y583 RRPPGLEyCyNPsHN in PK_Tyr_Ser-Thr (in vitro); Y585 PPGLEyCyNPsHNPE in PK_Tyr_Ser-Thr (in vitro); Y730 SNCTNELyMMMRDCW in PK_Tyr_Ser-Thr (in vitro); Y654 DIHHIDyykKTTNGR in PK_Tyr_Ser-Thr (in vitro); Y154 NRMPVAPyWTSPEKM (in vitro); Y766 ALTSNQEyLDLSMPL (in vitro); Y463 MLAGVSEyELPEDPR (in vitro)
- ITGB4 (integrin subunit beta 4): Y1564 LQGYSVEyQLLNGGE in fn3 (in vivo)
- ZMYM2 (zinc finger MYM-type containing 2): Y680 KLHCIVTyCEyCQEE (in vivo); Y683 CIVTyCEyCQEEKTL (in vivo); Y557 QCIGPNGyMEPYCSt in zf-FCS (in vivo); Y502 CQSCVSEykQVGSHP in zf-FCS (in vivo); Y729 LRCVTCNyCSQLCKk in zf-FCS (in vivo); Y595 KRNsLPQyQATMPDG (in vivo); Y605 TMPDGkLyNFCNsSC (in vivo)
